The GALA Synthetic Peptide (GALA) Family (TC 1.D.138)
=====================================================

Transporter Classification Database family. Class 1: Channels/Pores; subclass 1.D: Non-Ribosomally Synthesized Channels.

The GALA Synthetic Peptide (GALA) Family

GALA is a 30 amino acid synthetic peptide with a glutamic acid-alanine-leucine-alanine (EALA) repeat that also contains a histidine and tryptophan residue as spectroscopic probes (Li et al. 2004). It was designed to explore how viral fusion protein sequences interact with membranes. The sequences selected are long enough to span a bilayer as an α-helix, the glutamic acids (Glu) were selected to provide a pH-dependent negatively charged side-chain and the EALA repeat was adjusted so that the peptide would have a hydrophobic face of sufficient hydrophobicity to interact with the bilayer when the peptide was in an α-helix. GALA converts from a random coil to an amphipathic α-helix when the pH is reduced from 7.0 to 5.0. At neutral pH, GALA is water soluble while at acid pH, GALA binds to bilayer membranes. The nature of the association and the type of peptide-peptide interactions in the membrane depend upon the physico-chemical properties of the bilayer such as the acyl chain composition of the phospholipids and the presence of cholesterol. Neutral and negatively charged bilayers composed of saturated phospholipids of 14-16 acyl chain length are solubilized into peptide-lipid discs by GALA. GALA can induce fusion between small unilamellar vesicles (SUV) composed of unsaturated phospholipids, and GALA forms a transmembrane peptide pore comprised of approximately 10 GALA α-helical monomers that are arrayed in an α-helix perpendicular to the plane of the membrane. Membrane leakage from neutral or negatively charged vesicles at pH 5.0 can be adequately explained by a mathematical model assuming that GALA becomes incorporated into the vesicle bilayer and aggregates to form a transbilayer pore consisting of 10 (+/-2) peptides. The lipid compositions of model bilayers have important effects on the GALA transbilayer insertion mechanism and peptide orientation. Insertion of the pore into the membrane dramatically accelerates transmembrane phospholipid flip-flop. Cationic peptides designed based upon GALA but containing a lysine-alanine-leucine-alanine (KALA) motif can interact with nucleic acids and perturb biomembranes. The pH-controlled membrane permealization induced by GALA and related peptides serve as a paradigm for the design of environmentally responsive peptidic delivery vehicles for drugs and genes (Li et al. 2004).

GALA is a 30-residue amphipathic peptide that self-assembles into multimeric transmembrane pores in a pH-dependent fashion. Deplazes et al. 2020 characterized the size, multimeric structure, and cation selectivity of GALA pores in planar phospholipid bilayers using electrical impedance spectroscopy and molecular dynamics simulations. They demonstrated that in planar bilayers, GALA pores are likely formed by six peptide monomers rather than eight to 12 monomers as previously reported for lipid vesicles. They further showed that in planar bilayers, GALA pores exhibit cation selectivity, and proposed that the difference between the predicted pore structures in planar bilayers and lipid vesicles exemplifies the importance of phospholipid bilayer structural properties on the aggregation of transmembrane helical structures (Deplazes et al. 2020).